Sodium-dependent noradrenaline transporter (gene SLC6A2, UniProt P23975, HMDBP02154, locus 16q12.2); also called NET, Norepinephrine transporter, Solute carrier family 6 member 2

Organism: Homo sapiens
Type: transporter
Location: Membrane; Multi-pass membrane protein
General function: Involved in neurotransmitter:sodium symporter activity
Specific function: Amine transporter. Terminates the action of noradrenaline by its high affinity sodium-dependent reuptake into presynaptic terminals.
Domains: SNF (PF00209)

Pathways:
3-Methylthiofentanyl Action Pathway (SMP00679); Alfentanil Action Pathway (SMP00413); Alvimopan Action Pathway (SMP00685); Anileridine Action Pathway (SMP00674); Benzocaine Action Pathway (SMP00392); Bupivacaine Action Pathway (SMP00393); Buprenorphine Action Pathway (SMP00684); Carfentanil Action Pathway (SMP00414); Chloroprocaine Action Pathway (SMP00394); Citalopram Action Pathway (SMP00424); Cocaine Action Pathway (SMP00395); Codeine Action Pathway (SMP00405); Desipramine Action Pathway (SMP00423); Desipramine Metabolism Pathway (SMP00626); Dezocine Action Pathway (SMP00676); Dibucaine Action Pathway (SMP00396); Dihydromorphine Action Pathway (SMP00689); Dimethylthiambutene Action Pathway (SMP00680); Diphenoxylate Action Pathway (SMP00675); Escitalopram Action Pathway (SMP00425); Ethylmorphine Action Pathway (SMP00681); Fentanyl Action Pathway (SMP00415); Fluoxetine Action Pathway (SMP00426); Heroin Action Pathway (SMP00407); Hydrocodone Action Pathway (SMP00411); Hydromorphone Action Pathway (SMP00410); Imipramine Action Pathway (SMP00422); Imipramine Metabolism Pathway (SMP00625); Ketobemidone  Action Pathway (SMP00690); Levallorphan Action Pathway (SMP00683); Levobupivacaine Action Pathway (SMP00397); Levomethadyl Acetate Action Action Pathway (SMP00677); Levorphanol Action Pathway (SMP00673); Lidocaine (Local Anaesthetic) Action Pathway (SMP00398); Mepivacaine Action Pathway (SMP00399); Methadone Action Pathway (SMP00408); Methadyl Acetate Action Pathway (SMP00678); Morphine Action Pathway (SMP00406); Nalbuphine Action Pathway (SMP00691); Naloxone Action Pathway (SMP00688); Naltrexone Action Pathway (SMP00687); Nicotine Action Pathway (SMP00431); Oxybuprocaine Action Pathway (SMP00400); Oxycodone Action Pathway (SMP00409); Oxymorphone Action Pathway (SMP00412); Pentazocine Action Pathway (SMP00686); Prilocaine Action Pathway (SMP00401); Procaine Action Pathway (SMP00402); Proparacaine Action Pathway (SMP00403); Propoxyphene Action Pathway (SMP00672); Remifentanil Action Pathway (SMP00416); Ropivacaine Action Pathway (SMP00404); Sufentanil Action Pathway (SMP00417); Tramadol Action Action Pathway (SMP00671); Venlafaxine Metabolism Pathway (SMP00636)

Associated metabolites:
Sodium; Bupropion; Imipramine; Venlafaxine; Norepinephrine (PMID 16573647, 16722247, 16879714, 16989291, 17124432); Phentermine (PMID 17139284, 17016423, 16119498, 7902561, 11060745); Tramadol (PMID 11916794, 11752352, 19341511, 8955860); Guanadrel (PMID 17139284, 17016423, 6850722, 3896742, 6351026); Reboxetine (PMID 12388649, 12623106, 15878511, 16633143, 16893531, 11249515); Atomoxetine (PMID 12456942, 12523874, 12547466, 12862507, 14709944, 19445548, 15801334, 16142049, 18033153, 9537821); Protriptyline (PMID 17139284, 17016423, 9537821, 8684598); Methylphenidate (PMID 15322419, 17218796, 16246598, 17611273, 11160413, 9537821, 18698001); Duloxetine (PMID 11752352, 16650830, 14744476, 9669506, 15184278, 16139169, 17335951, 12481192, 2784100, 15316838, 18408530, 15892657, 20432324, 19480470, 16199241); Nortriptyline (PMID 11092898, 11502876, 14744476, 17018806, 8863842, 9537821); Amoxapine (PMID 17139284, 17016423, 9537821); Mazindol (PMID 15300361, 16954558, 10966747, 2120386, 12885787, 9537821); Ergotamine (PMID 17139284, 17016423); Paroxetine (PMID 11203183, 12359676, 14566196, 9537821); Trimipramine (PMID 17139284, 17016423); Phenmetrazine (PMID 17139284, 17016423, 12106802, 17017961); Cocaine (PMID 7500004, 9387868, 15113605, 15351386); Maprotiline (PMID 17068778, 12573515, 20141432, 17984940, 15378668); Diethylpropion (PMID 17139284, 17016423, 19897080); Sibutramine (PMID 11752352, 17284621, 15685250, 16678551, 12417543, 15944869, 19475780, 18671470, 15382615, 10929704, 11152984); Doxepin (PMID 9537821, 19179941); Nefazodone (PMID 7475971, 10512149, 9537821, 7649970, 9098663); Desipramine (PMID 10424850, 12137927, 12837768, 15002740, 15814154, 11752352, 9537821); Guanethidine (PMID 11403930, 16126010, 8710929); Orphenadrine (PMID 10344632); Clomipramine (PMID 9537821, 11341486); Ephedrine (PMID 14570629, 12757963, 17209801, 15955613); Dextroamphetamine (PMID 17239355, 19727679, 8794928); Methamphetamine (PMID 17209801, 15955613); Phendimetrazine (PMID 17017961); Milnacipran (PMID 16869117, 3005901); Mianserin (PMID 9537821); Droxidopa (PMID 16573647, 16722247, 16879714, 16989291, 17124432); Desvenlafaxine (PMID 16675639, 17673606, 19698900, 19086875, 20944767, 19919295); Dexmethylphenidate (PMID 18480678, 9181638, 11862378, 15322419, 17218796, 16246598, 17611273, 11160413, 9537821, 18698001); Levonordefrin (PMID 16573647, 16722247, 16879714, 16989291, 17124432)

Gene Ontology:
Biological process: synaptic transmission
Cellular component: integral to plasma membrane
Component: cell part; integral to membrane; integral to plasma membrane; intrinsic to membrane; membrane; membrane part
Function: neurotransmitter transporter activity; transmembrane transporter activity; neurotransmitter:sodium symporter activity; transporter activity
Molecular function: norepinephrine:sodium symporter activity
Process: neurotransmitter transport; transport; establishment of localization

References:
PMID 14702039, PMID 2008212, PMID 7488042, PMID 11343649, PMID 10684912